Metabolic Reprogramming and Host Tolerance: A Novel Concept to Understand Sepsis-Associated AKI
Metabolic Reprogramming and Host Tolerance: A Novel Concept to Understand Sepsis-Associated AKI. Juan Toro, et al. J Clin Med. 2021 Sep;10(18):4184. PMC8471000, F2

Hypothetical scheme of the regulatory nodes driving metabolic reprogramming toward aerobic glycolysis (left panel) or oxidative phosphorylation (right panel) in the kidney tubular epithelial cell. During early inflammation, activation of HIF-1α through the Akt/mTORC1 pathway, results in the expression of PKM2 and PDHK, which inhibits the conversion of pyruvate into Acetyl CoA, and therefore its entry into the mitochondria. This early phase is followed by a late phase, where the cell returns to the default metabolic phenotype which relies on OXPHOS for energy production. This switch is led by the cooperative activation of AMPK, PGC-1α, Sirt 1 and Sirt 6. AMPK, PGC-1α and Sirt 1 are the key regulatory nodes that promote fatty acid oxidation and glucose oxidation (i.e., OXPHOS), whereas Sirt 6 may have a role in inhibiting the actions of HIF-1α on glycolytic enzyme expression. ACC, acetyl co-enzyme A carboxylase; AMP, adenosine monophosphate; ATP, adenosine triphosphate; MCP-1, monocyte chemoattractant molecule 1; NAD+, nicotinamide adenine dinucleotide (oxidized); NADH, nicotinamide adenine dinucleotide (reduced); TH17, type 17 T helper; TNF, tumor necrosis factor; Treg, regulatory T cell. Modified from ( [] and Pool R; Gomez H; Kellum J.A; Mechanisms of Organ Dysfunction in Sepsis. Crit Care Clin. 2018 Jan, 34(1), 63–80).

Automatic matches of the figure's words to Homo sapiens gene names (unchecked): CD4, SIRT6, SIRT1
